mcm2 (ZFIN:ZDB-GENE-020419-24)
Organism: Danio rerio
Type: Gene Ontology causal activity model

Annotated activities:
- mcm2 has chromatin binding [direct assay: PMID 18974873]
- mcm2 acts causally upstream of or within regulation of cilium assembly [mutant phenotype: PMID 30329080]
- mcm2 acts causally upstream of or within retina development in camera-type eye [mutant phenotype: PMID 15716491]
- mcm2 acts causally upstream of or within thymus development [mutant phenotype: PMID 23213226]